Pisd, phosphatidylserine decarboxylase (Mus musculus)

Lipid-related gene in the LIPID MAPS Proteome Database (LMP000463). Gene ID 320951. UniProt Q505E1.

Synonyms: 9030221M09Rik
Map Location: 5 B1 5
GO function: phosphatidylserine decarboxylase activity (IEA)
GO process: phospholipid biosynthetic process (IEA)
GO component: mitochondrion (IDA)
Domains: Phosphatidylserine decarboxylase-related